Map3k5 (MGI:MGI:1346876)
Organism: Mus musculus
Type: Gene Ontology causal activity model

Annotated activities:
- Map3k5 acts causally upstream of or within regulation of programmed cell death [genetic interaction: PMID 19451227]
- Map3k5 acts causally upstream of or within intrinsic apoptotic signaling pathway in response to oxidative stress [direct assay: PMID 18948261]
- Map3k5 acts causally upstream of or within cellular response to reactive nitrogen species (occurs in fibroblast) [mutant phenotype: PMID 18007661]
- Map3k5 acts causally upstream of or within positive regulation of MAPK cascade [direct assay: PMID 15767678]
- Map3k5 acts causally upstream of or within programmed necrotic cell death (occurs in fibroblast) [mutant phenotype: PMID 18007661]
- Map3k5 has protein binding; input Spag9 [physical interaction: PMID 15767678]
- Map3k5 has protein binding; input Ywhaz [physical interaction: PMID 19451227]
- Map3k5 has protein binding; input Mapk8ip3 [physical interaction: PMID 15767678]
- Map3k5 has protein binding; input Map2k7 [physical interaction: PMID 11959862]